MAP3K14: pathway-derived functional interactions
Reactome functional interaction network. Organism: Homo sapiens.

- MAP3K14 acts on [activation, catalysis, same complex, same reaction, shared input] CHUK.
- MAP3K14 acts on [activation, same complex, shared input] NFKB2, RELB.
- MAP3K14 acts on [activation] MAPK1, MAPK3.
- MAP3K14 acts on [catalysis, shared input] RPS27A, UBA3, UBA52, UBB, UBC, UBE2M.
- MAP3K14 acts on and is acted on by [activation, catalysis, same complex, shared input] BIRC2, BIRC3, TRAF2, TRAF3.
- MAP3K14 is acted on by [activation, catalysis] MAP3K8.
- MAP3K14 is acted on by [activation, same complex, same reaction, shared input] TNF.
- MAP3K14 is acted on by [activation] AKT1, CASP2, CRADD, FADD, ITGAV, ITGB3, MAP3K5, RIPK1, SPP1, TNFRSF1A, TRADD, TRAF1.
- MAP3K14 is acted on by [catalysis] ADRM1, PSMA1, PSMA2, PSMA3, PSMA4, PSMA5, PSMA6, PSMA7, PSMB1, PSMB2, PSMB3, PSMB4, PSMB5, PSMB6, PSMB7, PSMC1, PSMC2, PSMC3, PSMC4, PSMC5, PSMC6, PSMD1, PSMD11, PSMD12, PSMD13, PSMD14, PSMD2, PSMD3, PSMD6, PSMD7, PSMD8, SEM1.
- MAP3K14 is functionally linked, without direction, to [same complex, same reaction, shared input] CD40, CD40LG, LTA, LTB, LTBR, TNFRSF11A, TNFRSF12A, TNFRSF13C, TNFRSF1B, TNFSF11, TNFSF12, TNFSF13B, TNFSF14.
- MAP3K14 is functionally linked, without direction, to [same complex, shared input] BTRC, CUL1, FBXW11, SKP1.